Reaction: S-(Formylmethyl)glutathione <=> Thiodiacetic acid sulfoxide
KEGG reaction R07115

[Equation]
S-(Formylmethyl)glutathione <=> Thiodiacetic acid sulfoxide

[Compounds]
S-(Formylmethyl)glutathione (C14871, C12H19N3O7S)
Thiodiacetic acid sulfoxide (C14873, C4H6O5S)

[Substrate-product pairs]
S-(Formylmethyl)glutathione / Thiodiacetic acid sulfoxide (RC02511)

[Pathways]
Metabolism of xenobiotics by cytochrome P450 (map00980)

[Comment]
several steps reaction
